Pyridoxal phosphate (Vitamin B6) metabolism

Organism: Plasmodium falciparum 3D7
Source: Malaria Parasite Metabolic Pathways (MPMP)

Category: Biochemistry > Cofactors & Other Substances

Roles in the map and the genes that fill them:
- 5-Aminolevulinate synthase (EC 2.3.1.37): PF3D7_1246100 (delta-aminolevulinic acid synthetase)
- Alanine racemase (EC 5.1.1.1): PF3D7_0919700 (pyridoxal 5'-phosphate dependent enzyme class III, putative)
- Aldehyde reductase (EC 1.1.1.21): PF3D7_1364600 (aldehyde reductase, putative); PF3D7_1409100 (aldo-keto reductase, putative)
- Aminodeoxychorismate lyase (EC 4.1.3.38): PF3D7_1458400 (aminodeoxychorismate lyase)
- Aromatic amino-acid transaminase (EC 2.6.1.1): PF3D7_0204500 (aspartate transaminase)
- Aspartate aminotransferase (EC 2.6.1.1): PF3D7_0204500 (aspartate transaminase)
- Branched-chain amino acid aminotransferase (EC 1.2.4.4): PF3D7_1312600 (2-oxoisovalerate dehydrogenase subunit alpha, mitochondrial, putative)
- Cysteine desulfurase (EC 2.8.1.7): PF3D7_0716600 (cysteine desulfurase); PF3D7_0727200 (cysteine desulfurase ISCS)
- Glycine hydroxymethyltransferase (EC 2.1.2.1): PF3D7_1235600 (serine hydroxymethyltransferase); PF3D7_1456100 (serine hydroxymethyltransferase)
- Lysine decarboxylase (EC 4.1.1.18): PF3D7_0405700 (lysine decarboxylase, putative); PF3D7_0413700 (lysine decarboxylase-like protein, putative)
- Ornithine aminotransferase (EC 2.6.1.13): PF3D7_0608800 (ornithine aminotransferase)
- Ornithine decarboxylase (EC 4.1.1.17): PF3D7_1033100 (S-adenosylmethionine decarboxylase/ornithine decarboxylase)
- p-Aminobenzoic acid synthetase (EC 2.6.1.85): PF3D7_0922400 (para-aminobenzoic acid synthetase)
- Pdx1: PF3D7_0621200 (pyridoxine biosynthesis protein PDX1)
- Pdx2 (EC 1.4.3.5): PF3D7_1116200 (pyridoxine biosynthesis protein PDX2)
- Phosphatidylserine decarboxylase (EC 4.1.1.65): PF3D7_0927900 (phosphatidylserine decarboxylase)
- Pyridoxal 5 - phosphate synthase (EC 1.4.3.5): PF3D7_1459700 (pyridoxal 5'-phosphate synthase, putative)
- Pyridoxal kinase (EC 2.7.1.35): PF3D7_0616000 (pyridoxal kinase)
- Pyridoxal phosphatase (EC 3.1.3.41): PF3D7_0715000 (4-nitrophenylphosphatase)
- serine palmitoyltransferase (EC 2.3.1.50): PF3D7_1415700 (serine palmitoyltransferase, putative)
